ABCB5: innate immunity interactions
Curated in InnateDB. Organism: Homo sapiens.

- MYC interacts with ABCB5 (physical association; MYC dna, ABCB5 dna). chromatin immunoprecipitation assay, colonic cancer cell line, PMID 25689483